SAP30 regulon
Saccharomyces cerevisiae S288C, Gene Ontology annotations (SGD)

Regulator gene: S000004876, Sap30p

Activated targets (2):
- CTT1 (S000003320), catalase T: target of positive regulation of transcription by RNA polymerase II, mutant phenotype, during or as part of cellular response to heat, PMID 20398213
- ALD3 (S000004779), aldehyde dehydrogenase (NAD(+)) ALD3: target of positive regulation of transcription by RNA polymerase II, mutant phenotype, during or as part of cellular response to heat, PMID 20398213
